Pathway: selenocysteinyl-tRNA(Sec) biosynthesis
Organism: Mycobacterium tuberculosis (strain ATCC 25177 / H37Ra)

Class: Aminoacyl-tRNA biosynthesis

Sub-pathway: L-seryl-tRNA(Sec) from L-serine and tRNA(Sec)
Step 1 of 1: Serine--tRNA ligase, gene serS (MRA_3874), UniProt A5U9G3, EC 6.1.1.11
  tRNA(Ser) + L-serine + ATP = L-seryl-tRNA(Ser) + AMP + diphosphate + H(+) [RHEA:12292]
  tRNA(Sec) + L-serine + ATP = L-seryl-tRNA(Sec) + AMP + diphosphate + H(+) [RHEA:42580]
  Location: Cytoplasm
  Function: Catalyzes the attachment of serine to tRNA(Ser). Is also able to aminoacylate tRNA(Sec) with serine, to form the misacylated tRNA L-seryl-tRNA(Sec), which will be further converted into selenocysteinyl-tRNA(Sec).
  Evidence for the pathway: by sequence model
